MNXR187125: reaction in the MetaNetX namespace

Reaction: pseudomonate C + NADP(+) = H(+) + NADPH + deoxymupirocin F
Mass and charge balanced.
Compounds:
- pseudomonate C (MNXM168935; chebi:142974), C26H43O8, charge -1, SMILES C/C(=C\C(=O)OCCCCCCCCC(=O)[O-])C[C@@H]1OC[C@H](C/C=C/[C@@H](C)[C@H](C)O)[C@@H](O)[C@H]1O
- NADP(+) (MNXM5; chebi:58349), C21H25N7O17P3, charge -3, SMILES NC(=O)C1=CC=C[N+]([C@@H]2O[C@H](COP(=O)([O-])OP(=O)([O-])OC[C@H]3O[C@@H](N4C=NC5=C4N=CN=C5N)[C@H](OP(=O)([O-])[O-])[C@@H]3O)[C@@H](O)[C@H]2O)=C1
- H(+) (MNXM1; mnx:PROTON), H, charge 1, SMILES [H+]
- NADPH (MNXM738702; chebi:57783), C21H26N7O17P3, charge -4, SMILES NC(=O)C1=CN([C@@H]2O[C@H](COP(=O)([O-])OP(=O)([O-])OC[C@H]3O[C@@H](N4C=NC5=C4N=CN=C5N)[C@H](OP(=O)([O-])[O-])[C@@H]3O)[C@@H](O)[C@H]2O)C=CC1
- deoxymupirocin F (MNXM819126; metacycM:CPD-21466), C26H41O8, charge -1, SMILES C/C(=C\C(=O)OCCCCCCCCC(=O)[O-])C[C@@H]1OC[C@H](C/C=C/[C@@H](C)[C@H](C)O)C(=O)[C@H]1O
EC numbers: 1.1.1.M51

The same reaction in each source database:
- MetaCyc RXN-19871: pseudomonate C + NADP+ <= deoxymupirocin F + NADPH + H+
- ModelSEED rxn46866: NADP + pseudomonate C = NADPH + H+ + deoxymupirocin F
